Reaction class: C1b-C2b:*-*:C1b+C2c-C1b+C2b; C2c-C2b:C2a-*:C1b+R-C2b+R
KEGG reaction class RC00926 (atom-type changes at the reaction centre, the different atoms and the matched atoms)

[Substrate-product pairs]
  Phospholipid olefinic fatty acid / Phospholipid methylene fatty acid

[Reactions]
  S-Adenosyl-L-methionine + Phospholipid olefinic fatty acid <=> S-Adenosyl-L-homocysteine + Phospholipid methylene fatty acid (R03410)
